Pathway: menaquinone biosynthesis
Organism: Idiomarina loihiensis (strain ATCC BAA-735 / DSM 15497 / L2-TR)

Class: Quinol/quinone metabolism

Sub-pathway: menaquinol from 1,4-dihydroxy-2-naphthoate
Step 2 of 2: Ubiquinone/menaquinone biosynthesis C-methyltransferase UbiE, gene ubiE (IL2373), UniProt Q5QYG2, EC 2.1.1.163, 2.1.1.201
  a 2-demethylmenaquinol + S-adenosyl-L-methionine = a menaquinol + S-adenosyl-L-homocysteine + H(+) [RHEA:42640]
  a 2-methoxy-6-(all-trans-polyprenyl)benzene-1,4-diol + S-adenosyl-L-methionine = a 5-methoxy-2-methyl-3-(all-trans-polyprenyl)benzene-1,4-diol + S-adenosyl-L-homocysteine + H(+) [RHEA:28286]
  Evidence for the pathway: by sequence model
